MNXR159816: reaction in the MetaNetX namespace

Reaction: (2R,4S)-2,4-diaminopentanoate = D-ornithine
Not balanced or not checked.
Compounds:
- (2R,4S)-2,4-diaminopentanoate (MNXM1092789; biggM:dap24)
- D-ornithine (MNXM1148; chebi:57668), C5H13N2O2, charge 1, SMILES [NH3+]CCC[C@@H]([NH3+])C(=O)[O-]

The same reaction in each source database:
- BiGG O45AM: (2R,4S)-2,4-diaminopentanoate = D-Ornithine
